Pathway figure: Clinical Implication of Metformin in Relation to Diabetes Mellitus and Ovarian Cancer
Paper: Clinical Implication of Metformin in Relation to Diabetes Mellitus and Ovarian Cancer. Santosh Kumar Singh, et al. Biomedicines. 2021 Aug;9(8):1020. PMC8394937, F1

Caption: Schematic representation of metformin’s possible mechanism of action in OvCa therapy. Metformin, a first-line anti-diabetic drug, is likely to be associated with a reduced risk of cancer for those with T2DM. The most common pathway involves the activation of AMPK, which regulates energy metabolism by modulating complex 1 of the respiratory chain in mitochondria by changes in the AMP/ATP ratio. Activated AMPK upregulates the tumor suppressor gene p53, which induces apoptosis and cell cycle arrest. Metformin binds with insulin, IGF, and cytokine receptors and modulates pathways involved in tumor progression. Upon binding, metformin inhibits the PI3K/AKT/mTOR and Ras/Raf/ERK pathways, leading to reductions of DNA synthesis and cell proliferation, thereby causing tumor cell death. Metformin, through AMPK activation and mTOR inhibition, could increase glucose uptake and glycolysis. Overall, metformin promotes phosphorylation, blocking nuclear translocation and impairing gene transcription, processes involved in cell survival, gluconeogenesis, and protein synthesis. The arrows ↑ and ↓ indicates upregulation and downregulation, respectively.
